EC 2.4.1.27: DNA beta-glucosyltransferase (BRENDA)
Reaction: Transfers a beta-D-glucosyl residue from UDP-glucose to an hydroxymethylcytosine residue in DNA
Synonyms: BGT, glucosyltransferase, uridine diphosphoglucose-deoxyribonucleate beta-, GT-B glycosyltransferase, More, T4 phage beta-glucosyltransferase, T4-beta-glucosyl transferase, T4-HMC-beta-glucosyl transferase, UDP glucose-DNA beta-glucosyltransferase, uridine diphosphoglucose-deoxyribonucleate beta-glucosyltransferase

Protein:
- Tequatrovirus T4 [Freemont 1988, Morera 2001, Vrielink 1994, Morera 1999, Artymiuk 1995, Terragni 2012, Yin 2017, Jiang 2018]
- from Escherichia coli; Tequatrovirus T4 [Lariviere 2005]
- bgt (P04547); Tequatrovirus T4 [Lariviere 2002a, Lariviere 2002b, Lariviere 2003]

Reaction and mechanism:
- UDP-alpha-D-glucose + 5-hydroxymethylcytosine containing DNA = UDP + beta-D-glucosyl-5-hydroxymethylcytosine containing DNA (base-flipping mechanism); Tequatrovirus T4 [Lariviere 2002b]
- UDP-alpha-D-glucose + 5-hydroxymethylcytosine containing DNA = UDP + beta-D-glucosyl-5-hydroxymethylcytosine containing DNA (catalytic mechanism); Tequatrovirus T4 [Morera 1999]
- UDP-alpha-D-glucose + 5-hydroxymethylcytosine containing DNA = UDP + beta-D-glucosyl-5-hydroxymethylcytosine containing DNA (catalytic mechanism, substrate binding structures, overview); Tequatrovirus T4 [Lariviere 2005]

Natural substrates and products:
- the AGT with GT-B glycosyltransferase fold is responsible for DNA base flipping and substrate recognition, mechanism, overview; Tequatrovirus T4 [Lariviere 2005]
- UDP-alpha-D-glucose + 5-hydroxymethylcytosine containing DNA -> UDP + beta-D-glucosyl-5-hydroxymethylcytosine containing DNA; Tequatrovirus T4 [Jiang 2018]
- UDP-alpha-D-glucose + 5-hydroxymethylcytosine containing DNA -> UDP + beta-D-glucosyl-5-hydroxymethylcytosine containing DNA (DNA-modifying enzyme); Tequatrovirus T4 [Morera 1999]
- UDP-alpha-D-glucose + 5-hydroxymethylcytosine containing DNA -> UDP + beta-D-glucosyl-5-hydroxymethylcytosine containing DNA (the enzyme forms part of a phage DNA protection system); Tequatrovirus T4 [Vrielink 1994]
- UDP-alpha-D-glucose + 5-hydroxymethylcytosine containing DNA -> UDP + beta-D-glucosyl-5-hydroxymethylcytosine containing DNA (the enzyme is part of a system by which T-even bacteriophages glycosylate their genomic DNA in order to protect it against nuclease attack); Tequatrovirus T4 [Artymiuk 1995]
- UDP-alpha-D-glucose + 5-hydroxymethylcytosine containing DNA -> UDP + beta-D-glucosyl-5-hydroxymethylcytosine containing DNA (the enzyme modifies T4-DNA); Tequatrovirus T4 [Lariviere 2002b]
- UDP-alpha-D-glucose + 5-hydroxymethylcytosine-containing DNA -> UDP + beta-D-glucosyl-5-hydroxymethylcytosine-containing DNA; Tequatrovirus T4 [Yin 2017]
- UDP-D-glucose + 5-hydroxymethyl cytosine -> UDP + 5-hydroxymethyl cytosine beta-D-glucoside (5-hydroxymethyl cytosine residues of duplex DNA); Tequatrovirus T4 [Lariviere 2005]

Substrates and products:
- enzyme shows strong preference for the glucosylation of DNA containing symmetrical 5-hydroxymethyl cytosine resiudes over hemi-5-hydroxymethyl cytosine. The enzyme is capable of saturation glucosylation on all conformations of 5-hydroxymethyl cytosine.The numbers of 5-hydroxymethyl cytosine residues on DNA can influence catalysis, especially the rate of catalysis, and hemihydroxymethylated DNA is not the preferred substrate of the enzyme; Tequatrovirus T4 [Terragni 2012]
- the alpha-linkage forming enzyme AGT is also able to adopt the fold of a GT-B glycosyltransferase keeping the sugar donor binding mechanism typical for GT-B glycosyltransferases, but showing a unique sugar acceptor binding mode, both substrates are bound to the C-terminal domain, detailed substrate binding structures, catalytic mechanism of both enzyme types, overview; Tequatrovirus T4 [Lariviere 2005]
- UDP-alpha-D-glucose + 5-hydroxymethylcytosine containing DNA -> UDP + beta-D-glucosyl-5-hydroxymethylcytosine containing DNA; Tequatrovirus T4 [Freemont 1988, Lariviere 2002a, Morera 2001, Vrielink 1994, Morera 1999, Lariviere 2002b, Artymiuk 1995]
- UDP-D-glucose + 5-hydroxymethyl cytosine containing DNA -> UDP + 5-hydroxymethyl cytosine beta-D-glucoside containing DNA (product: recombinant enzyme glucosylates 5-hydroxymethyl cytosine containing DNA in a nonprocessive manner, and binding to either 5-hydroxymethyl cytosine containing DNA or uridine diphosphoglucose substrates is random, with both binary complexes being catalytically competent. The numbers of 5-hydroxymethyl cytosine on target sequences influence the turnover numbers for the recombinant enzyme); Tequatrovirus T4 [Terragni 2012]
- UDP-D-glucose + 5-hydroxymethyl cytosine containing phage T4 DNA -> UDP + 5-hydroxymethyl cytosine beta-D-glucoside containing phage T4 DNA; Tequatrovirus T4 [Terragni 2012]
- UDP-D-glucose + DNA containing 12 5-hydroxymethyl cytosine residues -> UDP + ?; Tequatrovirus T4 [Terragni 2012]
- UDP-D-glucose + DNA containing 2 5-hydroxymethyl cytosine residues -> UDP + ?; Tequatrovirus T4 [Terragni 2012]
- UDP-D-glucose + DNA containing 24 5-hydroxymethyl cytosine residues -> UDP + ?; Tequatrovirus T4 [Terragni 2012]
- UDP-D-glucose + DNA containing 6 5-hydroxymethyl cytosine residues -> UDP + ?; Tequatrovirus T4 [Terragni 2012]

Metals and ions:
- Ca2+ (four of the six X-ray structures of the enzyme contain metal ions which activate the enzyme, including Mg2+ in forms 1 and 2 and Mn2+ or Ca2+. Mg2+, Mn2+ and Ca2+ bind near the beta-phosphate of the nucleotide, but they occupy slightly different positions); Tequatrovirus T4 [Morera 2001]
- Mg2+ (four of the six X-ray structures of the enzyme contain metal ions which activate the enzyme, including Mg2+ in forms 1 and 2 and Mn2+ or Ca2+. Mg2+, Mn2+ and Ca2+ bind near the beta-phosphate of the nucleotide, but they occupy slightly different positions); Tequatrovirus T4 [Morera 2001]
- Mn2+ (four of the six X-ray structures of the enzyme contain metal ions which activate the enzyme, including Mg2+ in forms 1 and 2 and Mn2+ or Ca2+. Mg2+, Mn2+ and Ca2+ bind near the beta-phosphate of the nucleotide, but they occupy slightly different positions); Tequatrovirus T4 [Morera 2001]

Inhibitors (-):
- 4-phenylimidazole; Tequatrovirus T4 [Yin 2017, Jiang 2018]
- 5-hydroxymethyl cytosine beta-D-glucoside containing DNA (competitive inhibitor with respect to 5-hydroxymethyl cytosine containing DNA and mixed inhibitor with respect to UDP-glucose); Tequatrovirus T4 [Terragni 2012]
- UDP (competitive inhibitor with respect to UDP-glucose and mixed inhibitor with respect to 5-hydroxymethyl cytosine containing DNA); Tequatrovirus T4 [Terragni 2012]
- uridine 5-diphosphate; Tequatrovirus T4 [Jiang 2018]

Ki:
- 0.002 mM for UDP (substrate 5-hydroxymethyl cytosine containing DNA, pH 7.9, 25°C); Tequatrovirus T4 [Terragni 2012]
- 0.003 mM for 5-hydroxymethyl cytosine beta-D-glucoside containing DNA (substrate UDP-glucose, pH 7.9, 25°C); Tequatrovirus T4 [Terragni 2012]
- 0.004 mM for 5-hydroxymethyl cytosine beta-D-glucoside containing DNA (substrate 5-hydroxymethyl cytosine containing DNA, pH 7.9, 25°C); Tequatrovirus T4 [Terragni 2012]
- 0.009 mM for UDP (substrate UDP-glucose, pH 7.9, 25°C); Tequatrovirus T4 [Terragni 2012]

IC50:
- 0.00214 mM for 4-phenylimidazole (at pH 7.4 and 37°C); Tequatrovirus T4 [Yin 2017]
- 0.00422 mM for 4-phenylimidazole (at pH 7.4 and 37°C); Tequatrovirus T4 [Jiang 2018]
- 0.01354 mM for uridine 5-diphosphate (at pH 7.4 and 37°C); Tequatrovirus T4 [Jiang 2018]

KM:
- 0.00022 mM for DNA containing 24 5-hydroxymethyl cytosine residues (pH 7.9, 25°C); Tequatrovirus T4 [Terragni 2012]
- 0.00023 mM for DNA containing 12 5-hydroxymethyl cytosine residues (pH 7.9, 25°C); Tequatrovirus T4 [Terragni 2012]
- 0.0004 mM for 5-hydroxymethyl cytosine containing phage T4 DNA (pH 7.9, 25°C); Tequatrovirus T4 [Terragni 2012]
- 0.0006 mM for DNA containing 6 5-hydroxymethyl cytosine residues (pH 7.9, 25°C); Tequatrovirus T4 [Terragni 2012]
- 0.003 mM for DNA containing 2 5-hydroxymethyl cytosine residues (pH 7.9, 25°C); Tequatrovirus T4 [Terragni 2012]
- 0.016 mM for UDP-D-glucose (pH 7.9, 25°C); Tequatrovirus T4 [Terragni 2012]

kcat:
- 1.033 s-1 for DNA containing 12 5-hydroxymethyl cytosine residues (pH 7.9, 25°C); Tequatrovirus T4 [Terragni 2012]
- 1.283 s-1 for 5-hydroxymethyl cytosine containing phage T4 DNA (pH 7.9, 25°C); Tequatrovirus T4 [Terragni 2012]
- 1.666 s-1 for DNA containing 6 5-hydroxymethyl cytosine residues (pH 7.9, 25°C); Tequatrovirus T4 [Terragni 2012]
- 2.8 s-1 for DNA containing 2 5-hydroxymethyl cytosine residues (pH 7.9, 25°C); Tequatrovirus T4 [Terragni 2012]
- 9.66 s-1 for DNA containing 24 5-hydroxymethyl cytosine residues (pH 7.9, 25°C); Tequatrovirus T4 [Terragni 2012]

kcat/KM:
- 2766 mM-1 s-1 for DNA containing 6 5-hydroxymethyl cytosine residues (pH 7.9, 25°C); Tequatrovirus T4 [Terragni 2012]
- 3200 mM-1 s-1 for 5-hydroxymethyl cytosine containing phage T4 DNA (pH 7.9, 25°C); Tequatrovirus T4 [Terragni 2012]
- 4400 mM-1 s-1 for DNA containing 24 5-hydroxymethyl cytosine residues (pH 7.9, 25°C); Tequatrovirus T4 [Terragni 2012]
- 4483 mM-1 s-1 for DNA containing 12 5-hydroxymethyl cytosine residues (pH 7.9, 25°C); Tequatrovirus T4 [Terragni 2012]
- 933 mM-1 s-1 for DNA containing 2 5-hydroxymethyl cytosine residues (pH 7.9, 25°C); Tequatrovirus T4 [Terragni 2012]

Source tissue:
- commercial preparation; Tequatrovirus T4 [Terragni 2012]

Subunits:
- structural analysis of domain folding, substrate binding, catalytic mechanism, and base flipping mechanism, overview; Tequatrovirus T4 [Lariviere 2005]

Crystal structure:
- crystal structure of the recombinant enzyme in the presence and absence of the substrate, UDPglucose; Tequatrovirus T4 [Vrielink 1994]
- crystallization of the enzyme with UDPglucose and a 13mer DNA fragment containing an abasic site. Two crystal structures are obtained of a ternary complex BGT-UDP-DNA at 1.8 A and 2.5 A resolution, one with a Tris molecule and the other with a metal ion at the active site; Tequatrovirus T4 [Lariviere 2002b]
- ternary complex between the T4 phage beta-glucosyltransferase, uridine diphosphoglucose and a DNA fragment containing an abasic site; Tequatrovirus T4 [Freemont 1988, Lariviere 2002a, Morera 2001, Vrielink 1994, Lariviere 2002b, Lariviere 2003]

Cloning:
- expression in Escherichia coli; Tequatrovirus T4 [Terragni 2012]

Application:
- analysis (use of recombinant enzyme to estimate global 5-hydroxymethyl cytosine content in a variety of genomic DNAs. Most of the genomic DNAs derived from vertebrate tissue and cell lines contain 5-hydroxymethyl cytosine. DNA from mouse, human, and bovine brains displays 0.5?0.9% of the total nucleotides as 5-hydroxymethyl cytosine, which is higher compared to the levels found in other tissues. A comparison between cancer and healthy tissue genomes suggests a lower percentage of 5-hydroxymethyl cytosine in cancer); Tequatrovirus T4 [Terragni 2012]
- medicine (a comparison between cancer and healthy tissue genomes suggests a lower percentage of 5-hydroxymethyl cytosine in cancer); Tequatrovirus T4 [Terragni 2012]

Names used:
- the enzyme belongs to the GT-B glycosyltransferase family; Tequatrovirus T4 [Lariviere 2005]
- beta-GT; Tequatrovirus T4 [Jiang 2018]
- BGT; Tequatrovirus T4 [Lariviere 2005, Yin 2017]
- GT-B glycosyltransferase; Tequatrovirus T4 [Lariviere 2005]
- T4 beta-glucosyl transferase; Tequatrovirus T4 [Yin 2017]
- T4 beta-glucosyltransferase; Tequatrovirus T4 [Jiang 2018]
- T4 phage beta-glucosyltransferase; Tequatrovirus T4 [Morera 2001]
- T4-beta-glucosyl transferase; Tequatrovirus T4 [Freemont 1988]
- T4-HMC-beta-glucosyl transferase; Tequatrovirus T4 [Freemont 1988]

References:
[Freemont 1988] Freemont, P.S.; Ruger, W. Crystallization and preliminary X-ray studies of T4 phage beta-glucosyltransferase (1988), J. Mol. Biol., 203, 525-526.
[Lariviere 2002a] Lariviere, L.; Kurzeck, J.; Aschke-Sonnenborn, U.; Rueger, W.; Morera, S. Crystallization and preliminary crystallographic study of a ternary complex between the T4 phage beta-glucosyltransferase, uridine diphosphoglucose and a DNA fragment containing an abasic site (2002), Acta Crystallogr. Sect. D, 58, 1484-1486.
[Morera 2001] Morera, S.; Lariviere, L.; Kurzeck, J.; Aschke-Sonnenborn, U.; Freemont, P.S.; Janin, J.; Ruger, W. High resolution crystal structures of T4 phage beta-glucosyltransferase: Induced fit and effect of substrate and metal binding (2001), J. Mol. Biol., 311, 569-577.
[Vrielink 1994] Vrielink, A.; Rueger, W.; Driessen, H.P.C.; Freemont, P.S. Crystal structure of the DNA modifying enzyme beta-glucosyltransferase in the presence and absence of the substrate uridine diphosphoglucose (1994), EMBO J., 13, 3413-3422.
[Morera 1999] Morera, S.; Imberty, A.; Aschke-Sonnenborn, U.; Ruger, W.; Freemont, P.S. T4 phage beta-glucosyltransferase: Substrate binding and proposed catalytic mechanism (1999), J. Mol. Biol., 292, 717-730.
[Lariviere 2002b] Lariviere, L.; Morera, S. A base-flipping mechanism for the T4 phage beta-glucosyltransferase and identification of a transition-state analog (2002), J. Mol. Biol., 324, 483-490.
[Artymiuk 1995] Artymiuk, P.J.; Rice, D.W.; Poirrette, A.R.; Willett, P. beta-Glucosyltransferase and phosphorylase reveal their common theme (1995), Nat. Struct. Biol., 2, 117-120.
[Lariviere 2003] Lariviere, L.; Gueguen-Chaignon, V.; Morera, S.: Crystal structures of the T4 phage beta-glucosyltransferase and the D100A mutant in complex with UDP-glucose: Glucose binding and identification of the catalytic base for a direct displacement mechanism (2003), J. Mol. Biol., 330, 1077-1086.
[Lariviere 2005] Lariviere, L.; Sommer, N.; Morera, S. Structural evidence of a passive base-flipping mechanism for AGT, an unusual GT-B glycosyltransferase (2005), J. Mol. Biol., 352, 139-150.
[Terragni 2012] Terragni, J.; Bitinaite, J.; Zheng, Y.; Pradhan, S. Biochemical characterization of recombinant alpha-glucosyltransferase and analysis of global 5-hydroxymethylcytosine in unique genomes (2012), Biochemistry, 51, 1009-1019.
[Yin 2017] Yin, H.; Yang, Z.; Wang, H.; Zhou, Y.; Ai, S. Electrochemical biosensor for hydroxymethylated DNA detection and beta-glucosyltransferase activity assay based on enzymatic catalysis triggering signal amplification (2017), Sens. Actuators B Chem., 243, 602-608 .
[Jiang 2018] Jiang, W.; Yin, H.; Zhou, Y.; Duan, J.; Li, H.; Wang, M.; Waterhouse, G.; Ai, S. A novel electrochemiluminescence biosensor for the detection of 5-methylcytosine, TET 1 protein and beta-glucosyltransferase activities based on gold nanoclusters-H2O2 system (2018), Sens. Actuators B Chem., 274, 144-151 .